Nicotine/NNK to PI3K signaling pathway
KEGG network element N01348, Homo sapiens
Type: Env factor

Definition:
(Nicotine,NNK) -> ADRB2 -> GNAI -> PI3K -> PIP3 -> AKT -| BAD

Steps:
1. (Nicotine,NNK) ((Nicotine, 4-(N-Nitrosomethylamino)-1-(3-pyridyl)-1-butanone)) activates ADRB2.
2. ADRB2 activates GNAI (GNAI1, GNAI2, GNAI3).
3. GNAI activates PI3K (PIK3CA, PIK3CB, PIK3CD).
4. PI3K leads to PIP3 (Phosphatidylinositol-3, 4, 5-trisphosphate).
5. PIP3 activates AKT (AKT1, AKT2, AKT3).
6. AKT inhibits BAD.

Perturbants:
* C00745 (Nicotine)  Nicotine
* C16453 (NNK)  4-(N-Nitrosomethylamino)-1-(3-pyridyl)-1-butanone

Metabolites:
* Phosphatidylinositol-3,4,5-trisphosphate (C05981)

Genes:
* ADRB2; adrenoceptor beta 2 (GeneID 154)
* GNAI1; G protein subunit alpha i1 (GeneID 2770)
* GNAI2; G protein subunit alpha i2 (GeneID 2771)
* GNAI3; G protein subunit alpha i3 (GeneID 2773)
* PIK3CA; phosphatidylinositol-4,5-bisphosphate 3-kinase catalytic subunit alpha (GeneID 5290)
* PIK3CB; phosphatidylinositol-4,5-bisphosphate 3-kinase catalytic subunit beta (GeneID 5291)
* PIK3CD; phosphatidylinositol-4,5-bisphosphate 3-kinase catalytic subunit delta (GeneID 5293)
* AKT1; AKT serine/threonine kinase 1 (GeneID 207)
* AKT2; AKT serine/threonine kinase 2 (GeneID 208)
* AKT3; AKT serine/threonine kinase 3 (GeneID 10000)
* BAD; BCL2 associated agonist of cell death (GeneID 572)

Network maps:
* PI3K signaling (cancer) (nt06214)

Pathways:
* Chemical carcinogenesis - receptor activation (hsa05207)

Diseases:
* Non-small cell lung cancer (H00014)
* Small cell lung cancer (H00013)

References:
* Wen J et al. Lung carcinoma signaling pathways activated by smoking. Chin J Cancer 30:551-8 (2011) doi:10.5732/cjc.011.10059
* Schaal C and Chellappan SP. Nicotine-mediated cell proliferation and tumor progression in smoking-related cancers. Mol Cancer Res 12:14-23 (2014) doi:10.1158/1541-7786.MCR-13-0541
